# prostaglandin H2(1-)
Type: small molecule
Organism: Homo sapiens
Identifier: CHEBI:57405

Targets:
- prostaglandin H2(1-) (small molecule) up-regulates the quantity of prostaglandin E2(1-) (small molecule) as its precursor. PMID 10922363
- prostaglandin H2(1-) (small molecule) up-regulates the quantity of prostaglandin G2(1-) (small molecule) as its precursor. PMID 7592599